Candidate Homo sapiens genes, from OCR of the figure and alias matching: GRIN3A, NGFR, GRIN1, GRIN2C, GRIN3B, GRIN2D, GRIN2A, GRIN2B

Caption: Proposed Aβ42-p75NTR-GIRK channel death signaling pathway. Aβ42 excitotoxicity increases intracellular calcium in neurons via NMDA receptors (NMDAR), which triggers an increase in the number of GIRK channels at the cell surface. Aβ42 also results in the cleavage of p75NTR to its C-terminal fragment, which can then activate the GIRK channels resident on the surface to promote a pathological potassium efflux. Lowered internal potassium concentration removes inhibition of apoptosome formation, thereby causing cell death. Cell death can be inhibited by raised extracellular potassium, the GIRK channel inhibitor tertiapin, chronic baclofen treatment removing GIRK channels from the cell surface, preventing p75NTR cleavage or treatment with a p75NTRsignaling inhibitor (c29).
Paper: G-Protein-Coupled Inwardly Rectifying Potassium (GIRK) Channel Activation by the p75 Neurotrophin Receptor Is Required for Amyloid β Toxicity. Linda M. May, et al. Front Neurosci. 2017;11:455. PMC5550722, F7
Pathway figure: Proposed AB42-p75NTR-GIRK channel death signaling pathway
